EC 3.4.11.18: methionyl aminopeptidase (BRENDA) (part 12 of 13)
Reaction: release of N-terminal amino acids, preferentially methionine, from peptides and arylamides
Cloning in Staphylococcus aureus: expressed in Escherichia coli [Altmeyer 2010]
Names used in Staphylococcus aureus: eukaryotes contain both the type I and the type II MetAPs, whereas prokaryotes possess only the type I enzyme [Oefner 2003]; methionine aminopeptidase [Altmeyer 2010]; MAP [Rose 2015]

Protein in Synechocystis sp.: strain PCC6803, three isozymes encoded by lr0786 or map-1, slr0918 or map-2, and sll0555 or map-3 [Atanassova 2003]
Substrates and products in Synechocystis sp.: Met-Ala-Ala + H2O -> Met + Ala-Ala [Atanassova 2003]; Met-Ala-Met + H2O -> Met + Ala-Met [Atanassova 2003]; Met-Ala-Ser + H2O -> Met + Ala-Ser [Atanassova 2003]; Met-Arg-Phe + H2O -> Met + Arg-Phe (substrate of isozymes c1MetAP-Ia and c3MetAP-Ib, no activity with isozyme c2MetAP-Ia) [Atanassova 2003]; Met-Asp-Gly + H2O -> Met + Asp-Gly (substrate of isozyme c3MetAP-Ib, no activity with the other two isozymes) [Atanassova 2003]; Met-Gly-Gly + H2O -> Met + Gly-Gly [Atanassova 2003]; Met-Leu-Gly + H2O -> Met + Leu-Gly (substrate of isozymes c1MetAP-Ia and c3MetAP-Ib, no activity with isozyme c2MetAP-Ia) [Atanassova 2003]; Met-Met-Ala + H2O -> Met + Met-Ala (substrate of isozymes c1MetAP-Ia and c3MetAP-Ib, no activity with isozyme c2MetAP-Ia) [Atanassova 2003]; substrate specificities of recombinant isozymes, overview, no activity towards tripeptides in which the N-terminal amino acid is not Met, no activity with Pro-Met and X-Gly-Gly peptides [Atanassova 2003]
Metals and ions in Synechocystis sp.: Co2+ (activates) [Atanassova 2003]; Mg2+ (activates) [Atanassova 2003]; Mn2+ (activates) [Atanassova 2003]; activating potencies of divalent metal ions with the three isozymes, overview [Atanassova 2003]; Zn2+ (activates) [Atanassova 2003]
Inhibitors (-) in Synechocystis sp.: EDTA [Atanassova 2003]; H2O2 [Atanassova 2003]
KM in Synechocystis sp.: 1.5 mM for Met-Ala-Ala (recombinant isozyme c3MetAP-Ib, pH 7.2, 37°C) [Atanassova 2003]; 1.9 mM for Met-Gly-Gly (recombinant isozyme c3MetAP-Ib, pH 7.2, 37°C) [Atanassova 2003]; 2.1 mM for Met-Ala-Ala (recombinant isozyme c1MetAP-Ia, pH 7.2, 37°C) [Atanassova 2003]; 2.3 mM for Met-Gly-Gly (recombinant isozyme c1MetAP-Ia, pH 7.2, 37°C) [Atanassova 2003]; 5.2 mM for Met-Ala-Ala (recombinant isozyme c2MetAP-Ia, pH 7.2, 37°C) [Atanassova 2003]; 5.8 mM for Met-Gly-Gly (recombinant isozyme c2MetAP-Ia, pH 7.2, 37°C) [Atanassova 2003]
kcat in Synechocystis sp.: 15.25 s-1 for Met-Gly-Gly (recombinant isozyme c2MetAP-Ia, pH 7.2, 37°C) [Atanassova 2003]; 15.57 s-1 for Met-Ala-Ala (recombinant isozyme c2MetAP-Ia, pH 7.2, 37°C) [Atanassova 2003]; 19.87 s-1 for Met-Gly-Gly (recombinant isozyme c1MetAP-Ia, pH 7.2, 37°C) [Atanassova 2003]; 20.02 s-1 for Met-Ala-Ala (recombinant isozyme c1MetAP-Ia, pH 7.2, 37°C) [Atanassova 2003]; 21.87 s-1 for Met-Gly-Gly (recombinant isozyme c3MetAP-Ib, pH 7.2, 37°C) [Atanassova 2003]; 22.07 s-1 for Met-Ala-Ala (recombinant isozyme c3MetAP-Ib, pH 7.2, 37°C) [Atanassova 2003]
kcat/KM in Synechocystis sp.: 2.63 mM-1 s-1 for Met-Gly-Gly (recombinant isozyme c2MetAP-Ia, pH 7.2, 37°C) [Atanassova 2003]; 3 mM-1 s-1 for Met-Ala-Ala (recombinant isozyme c2MetAP-Ia, pH 7.2, 37°C) [Atanassova 2003]; 8.63 mM-1 s-1 for Met-Gly-Gly (recombinant isozyme c1MetAP-Ia, pH 7.2, 37°C) [Atanassova 2003]; 9.53 mM-1 s-1 for Met-Ala-Ala (recombinant isozyme c1MetAP-Ia, pH 7.2, 37°C) [Atanassova 2003]; 11.52 mM-1 s-1 for Met-Gly-Gly (recombinant isozyme c3MetAP-Ib, pH 7.2, 37°C) [Atanassova 2003]; 14.72 mM-1 s-1 for Met-Ala-Ala (recombinant isozyme c3MetAP-Ib, pH 7.2, 37°C) [Atanassova 2003]
pH optimum in Synechocystis sp.: 7 (isozyme c2MetAP-Ia) [Atanassova 2003]; 7.5 (isozyme c3MetAP-Ib) [Atanassova 2003]; 8 (isozyme c1MetAP-Ia) [Atanassova 2003]
pH range in Synechocystis sp.: 6.5-8 [Atanassova 2003]
Temperature optimum in Synechocystis sp.: 37 °C (all isozymes) [Atanassova 2003]
Temperature range in Synechocystis sp.: 25-50 °C [Atanassova 2003]
Cloning in Synechocystis sp.: genes map-1, map-2, and map-3, encoding three isozymes, DNA and amino acid sequence determination and analysis, expression as His-tagged enzymes in Escherichia coli [Atanassova 2003]
Purification in Synechocystis sp.: recombinant His-tagged isozymes from Escherichia coli by nickel affinity chromatography and gel filtration [Atanassova 2003]
Names used in Synechocystis sp.: c1MetAP-Ia [Atanassova 2003]; c2MetAP-Ia [Atanassova 2003]; c3MetAP-Ib [Atanassova 2003]; MetAP [Atanassova 2003]; methionine aminopeptidase [Atanassova 2003]

Protein in Pyrococcus furiosus: studied in [Tahirov 1998a, Mitra 2006, Mitra 2009b, Arif 2015]; map (P56218) (isoform MetAP-II) [Copik 2005a]; type II enzyme [Copik 2005b]; map (P56218) [Tahirov 1998b]
Substrates and products in Pyrococcus furiosus: Met-Ala-Ser + H2O -> Met + Ala-Ser [Tahirov 1998a]; L-Met-p-nitroanilide + H2O -> p-nitroaniline + L-Met [Mitra 2006]; Met-Gly-Met-Met + H2O -> Gly-Met-Met + Met [Mitra 2006]; L-Met-Gly-L-Met-L-Met + H2O -> L-Met + Gly-L-Met-L-Met [Mitra 2009b]
Metals and ions in Pyrococcus furiosus: Mn2+ (enzyme contains 2 Mn-ions residing in a distorted trigonal bipyramidal geometry. A bridging water molecule is displaced by L-methionine) [Copik 2005a]; Fe2+ [Copik 2005b]; Co2+ (activity requires divalent cations like Co2+) [Mitra 2009b]; Mn2+ (activity requires divalent cations like Mn2+) [Mitra 2009b]
Inhibitors (-) in Pyrococcus furiosus: L-methionine (weak, competitive) [Copik 2005a]; butaneboronic acid (substrate analog) [Copik 2005b]; L-MetStaCys [Mitra 2006]; L-MetStaVal [Mitra 2006]; ((2RS,3R)-3-amino-2-hydroxy-5-ethylthio)pentanoyl-((S)-(-)-(1-naphthyl)ethyl)amide (A-311263, the inhibitor has little or no preference for the type of divalent metal ion that occupies the active site of MetAP) [Mitra 2009b]; 3-((2-naphthylmethyl)sulfanyl)-4H-1,2,4-triazole (A-310840) [Mitra 2009b]
Ki in Pyrococcus furiosus: 150 mM for L-methionine (pH 7.5) [Copik 2005a]; 0.002 mM for ((2RS,3R)-3-amino-2-hydroxy-5-ethylthio)pentanoyl-((S)-(-)-(1-naphthyl)ethyl)amide (Co2+-loaded wild type enzyme, in 25 mM HEPES buffer, pH 7.5, containing 150 mM KCl, at 30°C) [Mitra 2009b]; 0.003 mM for 3-((2-naphthylmethyl)sulfanyl)-4H-1,2,4-triazole (Co2+-loaded wild type enzyme, in 25 mM HEPES buffer, pH 7.5, containing 150 mM KCl, at 30°C) [Mitra 2009b]; 0.02 mM for ((2RS,3R)-3-amino-2-hydroxy-5-ethylthio)pentanoyl-((S)-(-)-(1-naphthyl)ethyl)amide (Mn2+-loaded wild type enzyme, in 25 mM HEPES buffer, pH 7.5, containing 150 mM KCl, at 30°C) [Mitra 2009b]; 0.44 mM for 3-((2-naphthylmethyl)sulfanyl)-4H-1,2,4-triazole (Mn2+-loaded wild type enzyme, in 25 mM HEPES buffer, pH 7.5, containing 150 mM KCl, at 30°C) [Mitra 2009b]
IC50 in Pyrococcus furiosus: 0.0017 mM for L-MetStaCys (in 25 mM HEPES buffer at 30°C (pH 7.5)) [Mitra 2006]; 0.002 mM for L-MetStaVal (in 25 mM HEPES buffer at 30°C (pH 7.5)) [Mitra 2006]; 0.015 mM for 3-((2-naphthylmethyl)sulfanyl)-4H-1,2,4-triazole (Co2+-loaded wild type enzyme, in 25 mM HEPES buffer, pH 7.5, containing 150 mM KCl, at 30°C) [Mitra 2009b]; 0.02 mM for ((2RS,3R)-3-amino-2-hydroxy-5-ethylthio)pentanoyl-((S)-(-)-(1-naphthyl)ethyl)amide (Co2+-loaded wild type enzyme, in 25 mM HEPES buffer, pH 7.5, containing 150 mM KCl, at 30°C) [Mitra 2009b]; 0.027 mM for ((2RS,3R)-3-amino-2-hydroxy-5-ethylthio)pentanoyl-((S)-(-)-(1-naphthyl)ethyl)amide (Mn2+-loaded wild type enzyme, in 25 mM HEPES buffer, pH 7.5, containing 150 mM KCl, at 30°C) [Mitra 2009b]; 1 mM for 3-((2-naphthylmethyl)sulfanyl)-4H-1,2,4-triazole (Mn2+-loaded wild type enzyme, in 25 mM HEPES buffer, pH 7.5, containing 150 mM KCl, at 30°C) [Mitra 2009b]
KM in Pyrococcus furiosus: 0.59 mM for L-Met-p-nitroanilide (in 25 mM HEPES buffer at 30°C (pH 7.5) with 150 mM KCl) [Mitra 2006]; 5.1 mM for Met-Gly-Met-Met (in 25 mM HEPES buffer at 30°C (pH 7.5) with 150 mM KCl) [Mitra 2006]
kcat in Pyrococcus furiosus: 0.057 s-1 for L-Met-p-nitroanilide (in 25 mM HEPES buffer at 30°C (pH 7.5) with 150 mM KCl) [Mitra 2006]; 188 s-1 for Met-Gly-Met-Met (in 25 mM HEPES buffer at 30°C (pH 7.5) with 150 mM KCl) [Mitra 2006]
Subunits in Pyrococcus furiosus: x * 33000, SDS-PAGE [Copik 2005a]
Molecular weight in Pyrococcus furiosus: 33000 Da (x * 33000, SDS-PAGE) [Copik 2005a]
Crystal structure in Pyrococcus furiosus: structure is determined by the multiple isomorphous replacement method and refined in three different crystal forms, one monoclinic and two hexagonal, at resolutions of 2.8, 2.9 and 3.5 A. Crystals are grown by the sitting-drop variant of the vapor-diffusion method [Tahirov 1998a]; in presence of L-methionine [Copik 2005a]; electronic absorption spectrum in the absence and presence of both nitric oxide and the substrate-analog butaneboronic acid. Both bind to the catalytic Fe(II)-center of enzyme forming a complex that mimics an intermediate step between the Michaelis complex and the tetrahedral transition-state [Copik 2005b]; sitting-drop variant of the vapor-diffusion method at room temperature, crystallization of monoclinic crystals and the transformation of original crystals to low-humidity form which is accompanied by a significant extension of resolution, in particular, from 3.2 to 1.75 A [Tahirov 1998b]
Application in Pyrococcus furiosus: synthesis (recombinant human interferon alpha-2b is produced in Escherichia coli in two types of molecules, one type, in majority, having N-terminal methionine intact, whereas the other type, in minority, having the N-terminal methionine cleaved by methionine aminopeptidase of the host. The N-terminal methionine of the remaining molecules can be removed by utilizing methionine aminopeptidase from Pyrococcus furiosus) [Arif 2015]
Names used in Pyrococcus furiosus: MetAP-II [Mitra 2006, Mitra 2009b]; methionine aminopeptidase type II [Mitra 2009b]; MAP-Pfu [Tahirov 1998b]; methionine aminopeptidase [Tahirov 1998b]

Protein in Leishmania donovani: A0A3S7WWI2 [Bhat 2018]; E9BF82 [Kumar 2017]
Substrates and products in Leishmania donovani: L-alanine-4-methylcoumarin-7-amide + H2O -> L-alanine + 7-amino-4-methylcoumarin [Bhat 2018]; L-leucine-4-methylcoumarin-7-amide + H2O -> L-leucine + 7-amino-4-methylcoumarin [Bhat 2018]; L-methionine-4-methylcoumarin-7-amide + H2O -> L-methionine + 7-amino-4-methylcoumarin [Bhat 2018]; among the 4-methylcoumarin-7-amides tested, activity is highest with L-alanine 4-methylcoumarin-7-amide [Bhat 2018]; L-methionine 4-methylcoumaryl-7-amide + H2O -> L-methionine + 7-amino-4-methylcoumarin [Kumar 2017]
Metals and ions in Leishmania donovani: Ca2+ (highest activtiy in presence of Co2+ or Ca2+) [Bhat 2018]; Co2+ (highest activtiy in presence of Co2+ or Ca2+) [Bhat 2018]; Cu2+ [Bhat 2018]; Mg2+ [Bhat 2018]; Mn2+ [Bhat 2018]; Zn(II)-activated MAP2 shows negligible amidolytic activity [Bhat 2018]; Ni2+ [Bhat 2018]
Inhibitors (-) in Leishmania donovani: bestatin (competitive) [Bhat 2018]; TNP-470 (treatment inhibits programmed cell death in miltefosine-treated promastigotes. It inhibits the biochemical features of metazoan apoptosis, including caspase3/7 protease like activity, oligonucleosomal DNA fragmentation, collapse of mitochondrial transmembrane potential, and increase in cytosolic pool of calcium ions but does not prevent the cell death and phosphatidyl serine externalization) [Kumar 2017]
Ki in Leishmania donovani: 0.086 mM for bestatin (pH 8.0, 37°C) [Bhat 2018]; 0.0000135 mM for TNP-470 (pH 7.5, 37°C) [Kumar 2017]
IC50 in Leishmania donovani: 0.015 mM for TNP-470 (pH 7.5, 37°C) [Kumar 2017]
KM in Leishmania donovani: 0.125 mM for L-alanine-4-methylcoumarin-7-amide (presence of Ca2+, pH 8.0, 37°C) [Bhat 2018]; 0.154 mM for L-alanine-4-methylcoumarin-7-amide (presence of Co2+, pH 8.0, 37°C) [Bhat 2018]; 0.167 mM for L-alanine-4-methylcoumarin-7-amide (presence of Mn2+, pH 8.0, 37°C) [Bhat 2018]; 0.172 mM for L-alanine-4-methylcoumarin-7-amide (presence of Cu2+, pH 8.0, 37°C) [Bhat 2018]; 0.179 mM for L-alanine-4-methylcoumarin-7-amide (presence of Mg2+, pH 8.0, 37°C) [Bhat 2018]; 0.284 mM for L-alanine-4-methylcoumarin-7-amide (presence of Ni2+, pH 8.0, 37°C) [Bhat 2018]
kcat in Leishmania donovani: 0.43 s-1 for L-alanine-4-methylcoumarin-7-amide (presence of Cu2+, pH 8.0, 37°C) [Bhat 2018]; 1.47 s-1 for L-alanine-4-methylcoumarin-7-amide (presence of Ni2+, pH 8.0, 37°C) [Bhat 2018]; 1.5 s-1 for L-alanine-4-methylcoumarin-7-amide (presence of Ca2+, pH 8.0, 37°C) [Bhat 2018]; 1.66 s-1 for L-alanine-4-methylcoumarin-7-amide (presence of Mn2+, pH 8.0, 37°C) [Bhat 2018]; 1.82 s-1 for L-alanine-4-methylcoumarin-7-amide (presence of Mg2+, pH 8.0, 37°C) [Bhat 2018]; 2.13 s-1 for L-alanine-4-methylcoumarin-7-amide (presence of Co2+, pH 8.0, 37°C) [Bhat 2018]
kcat/KM in Leishmania donovani: 2.5 mM-1 s-1 for L-alanine-4-methylcoumarin-7-amide (presence of Cu2+, pH 8.0, 37°C) [Bhat 2018]; 5.17 mM-1 s-1 for L-alanine-4-methylcoumarin-7-amide (presence of Ni2+, pH 8.0, 37°C) [Bhat 2018]; 9.8 mM-1 s-1 for L-alanine-4-methylcoumarin-7-amide (presence of Mn2+, pH 8.0, 37°C) [Bhat 2018]; 10 mM-1 s-1 for L-alanine-4-methylcoumarin-7-amide (presence of Mg2+, pH 8.0, 37°C) [Bhat 2018]; 12 mM-1 s-1 for L-alanine-4-methylcoumarin-7-amide (presence of Ca2+, pH 8.0, 37°C) [Bhat 2018]; 13.83 mM-1 s-1 for L-alanine-4-methylcoumarin-7-amide (presence of Co2+, pH 8.0, 37°C) [Bhat 2018]
Function in Leishmania donovani: physiological function (MAP2 is involved in the regulation of programmed cell death in the parasite) [Kumar 2017]
Subunits in Leishmania donovani: x * 51300, calculated from sequence [Bhat 2018]
pH optimum in Leishmania donovani: 7.5 [Bhat 2018]
pI in Leishmania donovani: 6.6 (calculated from sequence) [Bhat 2018]
Crystal structure in Leishmania donovani: homology modelling of MAP2 and molecular docking studies [Bhat 2018]
Cloning in Leishmania donovani: expression in Escherichia coli [Bhat 2018]
Names used in Leishmania donovani: LdBPK_210960 [Kumar 2017]

Protein in Encephalitozoon cuniculi: MAP2 (Q8SR45) [Zhang 2005, Upadhya 2006]; studied in [Alvarado 2009]
Substrates and products in Encephalitozoon cuniculi: L-Met-4-nitroanilide + H2O -> L-Met + 4-nitroaniline [Zhang 2005]; L-Met-L-Pro-4-nitroanilide + H2O -> L-Met + L-Pro-4-nitroaniline [Zhang 2005]; Met-Ala-Ser + H2O -> Met + Ala-Ser [Alvarado 2009]; active site structure and substrate binding, overview [Alvarado 2009]
Metals and ions in Encephalitozoon cuniculi: Co2+ (activates) [Alvarado 2009]; Fe2+ (activates slightly) [Alvarado 2009]; Mn2+ (activates) [Alvarado 2009]
Inhibitors (-) in Encephalitozoon cuniculi: bestatin [Zhang 2005]; TNP-470 [Zhang 2005]; fumagillin (selectively inhibits MetAP2) [Upadhya 2006]; fumagillin (binding structure, overview) [Alvarado 2009]; TNP-470 (binding structure, overview) [Alvarado 2009]
IC50 in Encephalitozoon cuniculi: 10.6 mM for TNP-470 (pH 8.5, 37°C, recombinant MetAP2) [Alvarado 2009]; 11.1 mM for fumagillin (pH 8.5, 37°C, recombinant MetAP2) [Alvarado 2009]
KM in Encephalitozoon cuniculi: 1.95 mM for Met-Ala-Ser (pH 8.5, 37°C, recombinant MetAP2) [Alvarado 2009]
Specific activity in Encephalitozoon cuniculi: 2.9 µmol/min/mg (in presence of Fe2+, purified recombinant MetAP2) [Alvarado 2009]; 7.9 µmol/min/mg (in presence of Mn2+, purified recombinant MetAP2) [Alvarado 2009]; 11.7 µmol/min/mg (in presence of Co2+, purified recombinant MetAP2) [Alvarado 2009]
Subunits in Encephalitozoon cuniculi: x * 40000, SDS-PAGE [Zhang 2005]; sequence comparisons, e.g. with the human enzyme structure, PDB ID 1YW9, overview [Alvarado 2009]
Molecular weight in Encephalitozoon cuniculi: 40000 Da (x * 40000, SDS-PAGE) [Zhang 2005]
pH optimum in Encephalitozoon cuniculi: 6.5 [Zhang 2005]; 8.5 [Alvarado 2009]
Temperature optimum in Encephalitozoon cuniculi: 37 °C (assay at) [Alvarado 2009]
Crystal structure in Encephalitozoon cuniculi: purified recombinant MetAP2 with and without the bound inhibitors fumagillin and TNP-470, sitting drop vapor diffusion at 20°C, mixing of 2 mg/ml protein, in 10 mM HEPES, 150 mM NaCl, 10% glycerol, 5 mM DTT, pH 7.5, with 30% w/v PEG 4000, 0.2 M ammonium sulfate, for inhibitor bound enzyme crystals co-cyrstallization with 0.5 mM inhibitor in 27% PEG 4000, 0.2 M ammonium sulfate, ten days, X-ray diffraction structure determination and analysis at 2.18-2.89 A resolution, molecular replacement [Alvarado 2009]
Cloning in Encephalitozoon cuniculi: expressed in Saccharomyces cerevisiae strain S228C (ATCC 201388) [Upadhya 2006]; expression of MetAP2 using the baculovirus transfection system [Alvarado 2009]
Names used in Encephalitozoon cuniculi: MetAP2 [Upadhya 2006, Alvarado 2009]; methionine amino peptidase type 2 [Upadhya 2006]; methionine aminopeptidase type 2 [Alvarado 2009]; EcMetAP2 as a member of the MetAP2c family [Alvarado 2009]

Protein in Rattus norvegicus: studied in [Termignoni 1986, Freitas 1985, Freitas 1981, Hannig 2007a]; Metap2 (P38062) [Kass 2007, Lazarus 2008]
Natural substrates and products in Rattus norvegicus: Met-peptide + H2O -> Met + peptide (the biological function is removing the terminal methionine from nascent peptides during protein synthesis) [Freitas 1985]; Met-peptide + H2O -> Met + peptide [Kass 2007]
Substrates and products in Rattus norvegicus: Met-Ala-Ser + H2O -> Met + Ala-Ser [Termignoni 1986]; Met-Lys-bradykinin + H2O -> Met + Lys-bradykinin [Termignoni 1986, Freitas 1981]; removes methionine from hemoglobin nascent peptides [Termignoni 1986]; Met-Lys-bradykinin + H2O -> Met + Lys-bradykinin (i.e. Met-Lys-Arg-Pro-Pro-Gly-Phe-Ser-Pro-Phe-Arg) [Freitas 1985]; methionyl 2-naphthylamide + H2O -> Met + 2-naphthylamine [Freitas 1985]
Activators (+) in Rattus norvegicus: 2-mercaptoethanol (activates) [Freitas 1985]
Inhibitors (-) in Rattus norvegicus: EDTA (not) [Freitas 1985]; p-hydroxymercuribenzoate [Freitas 1985]; fumagillin (irreversible inhibition) [Kass 2007]; [(1R)-1-carbamoyl-2-methyl-propyl]-carbamic acid-(3R,4S,5S,6R)-5-methoxy-4-[(2R,3R)-2-methyl-3-(3-methyl-but-2-enyl)-oxiranyl]-1-oxa-spiro [2.5] oct-6-yl ester (PPI-2458, potent irreversible inhibitor) [Hannig 2007a]; [(1R)-1-carbamoyl-2-methyl-propyl]-carbamic acid-(3R,4S,5S,6R)-5-methoxy-4-[(2R,3R)-2-methyl-3-(3-methyl-but-2-enyl)-oxiranyl]-1-oxa-spiro[2.5]oct-6-yl ester (PPI-2458, 5 mg/kg) [Lazarus 2008]
Localisation in Rattus norvegicus: microsome (membrane-bound) [Freitas 1985]
Source tissue in Rattus norvegicus: liver [Termignoni 1986, Freitas 1985, Freitas 1981]; fibroblast [Kass 2007]; lung [Kass 2007]; thymus [Lazarus 2008]
Molecular weight in Rattus norvegicus: 74000 Da [Freitas 1981]
Purification in Rattus norvegicus: partial [Freitas 1981]
Names used in Rattus norvegicus: MetAP2 [Kass 2007]; methionine aminopeptidase-2 [Kass 2007]; methionine aminopeptidase type 2 [Hannig 2007a]; MetAP-2 [Lazarus 2008]; methionine aminopeptidase type-2 [Lazarus 2008]

Protein in Geobacillus stearothermophilus: studied in [Chung 2002]
Natural substrates and products in Geobacillus stearothermophilus: Met-peptide + H2O -> Met + peptide (the enzyme catalyzes the removal of an amino-terminal methionine from a newly synthesized polypeptide) [Chung 2002]
Substrates and products in Geobacillus stearothermophilus: L-Met-L-Ala-L-Ser + H2O -> L-Met + L-Ala-L-Ser [Chung 2002]; Leu-Gly-Gly + H2O -> ? (34% of the activity with Met-Ala-Ser) [Chung 2002]; Leu-Leu-Tyr + H2O -> ? (32% of the activity with Leu-Gly-Gly) [Chung 2002]; Leu-Ser-Phe + H2O -> ? (30% of the activity with Met-Ala-Ser) [Chung 2002]
Metals and ions in Geobacillus stearothermophilus: Co2+ (Co2+-dependent metallopeptidase) [Chung 2002]; Mg2+ (slight activation) [Chung 2002]
Inhibitors (-) in Geobacillus stearothermophilus: 1,10-phenanthroline [Chung 2002]; Ca2+ (50% inhibition at 2 mM, 52% inhibition at 4 mM) [Chung 2002]; Cu2+ (52% inhibition at 2 mM, 88% inhibition at 4 mM) [Chung 2002]; EDTA [Chung 2002]; Fe2+ (1 mM, complete inhibition) [Chung 2002]; Hg2+ (1 mM, complete inhibition) [Chung 2002]; Mn2+ (1 mM, complete inhibition) [Chung 2002]; Ni2+ (1 mM, complete inhibition) [Chung 2002]; Zn2+ (71% inhibition at 5 mM) [Chung 2002]
KM in Geobacillus stearothermophilus: 3 mM for L-Met-L-Ala-L-Ser (pH 7.4) [Chung 2002]
Subunits in Geobacillus stearothermophilus: dimer (2 * 41000, SDS-PAGE) [Chung 2002]
Molecular weight in Geobacillus stearothermophilus: 41000 Da (2 * 41000, SDS-PAGE) [Chung 2002]; 81300 Da (gel filtration) [Chung 2002]
pH optimum in Geobacillus stearothermophilus: 8 [Chung 2002]
pH range in Geobacillus stearothermophilus: 6.5-9.3 (pH 6.5: about 35% of maximal activity, pH 9.3: about 75% of maximal activity) [Chung 2002]
Temperature optimum in Geobacillus stearothermophilus: 80-85 °C [Chung 2002]
Temperature range in Geobacillus stearothermophilus: 50-100 °C (50°C: about 45% of maximal activity, 100: about 20% of maximal activity) [Chung 2002]
pI in Geobacillus stearothermophilus: 4.1 (isoelectric focusing) [Chung 2002]
Thermal stability in Geobacillus stearothermophilus: 80 °C (45 min, stable) [Chung 2002]

Protein in Mycolicibacterium smegmatis: studied in [Narayanan 2008]
Substrates and products in Mycolicibacterium smegmatis: L-Met-p-nitroanilide + H2O -> L-Met + p-nitroaniline [Narayanan 2008]
Metals and ions in Mycolicibacterium smegmatis: Co2+ (the enzyme activity is enhanced by 1 mM Co2+) [Narayanan 2008]; Mg2+ (the enzyme activity is enhanced 2fold by 1 mM Mg2+) [Narayanan 2008]; Na+ (some positive effect on the enzyme activity at 5 mM) [Narayanan 2008]; NH4+ (some positive effect on the enzyme activity at 5 mM) [Narayanan 2008]
Inhibitors (-) in Mycolicibacterium smegmatis: 2-mercaptoethanol (complete inhibition at 10 mM) [Narayanan 2008]; actinonin (12.6% relative activity at 0.05 mM) [Narayanan 2008]; amastatin (29.7% relative activity at 0.05 mM) [Narayanan 2008]; bestatin (44.9% relative activity at 0.05 mM) [Narayanan 2008]; Cu2+ [Narayanan 2008]; EDTA (33.7% relative activity at 100 mM, the enzyme activity inhibited by 1 mM EDTA is restored in presence of 5 mM Mg2+) [Narayanan 2008]; Fe2+ [Narayanan 2008]; K+ [Narayanan 2008]; phenylmethylsulfonyl fluoride (29.4% relative activity at 5 mM) [Narayanan 2008]
Specific activity in Mycolicibacterium smegmatis: 0.74 µmol/min/mg (crude extract, at 50°C) [Narayanan 2008]; 16.2 µmol/min/mg (after 22fold purification, at 50°C) [Narayanan 2008]
Molecular weight in Mycolicibacterium smegmatis: 32000 Da (the calculated molecular weight from nucleotide-derived amino acid sequence is about 32000 Da) [Narayanan 2008]; 37000 Da (SDS-PAGE) [Narayanan 2008]
pH optimum in Mycolicibacterium smegmatis: 8.5 [Narayanan 2008]
Temperature optimum in Mycolicibacterium smegmatis: 50 °C (optimum temperature for MetAP activity against the substrate L-Met p-nitroanilide) [Narayanan 2008]
Thermal stability in Mycolicibacterium smegmatis: 50-65 °C (the enzyme is stable at 50 °C with half-life of more than 8 h, at 50°C and 55°C, the enzyme shows stable activity over a period of 1 h with only a slight decrease of 10% in activity, at 60 °C the relative activity decreases to 50% within 50 min, whereas at 65°C the relative activity decreases to 19% and declines to 0 after a period of 50 min) [Narayanan 2008]
Purification in Mycolicibacterium smegmatis: ammonium sulfate precipitation, Q-Sepharose column chromatography, and Sephadex G-100 gel filtration [Narayanan 2008]
Names used in Mycolicibacterium smegmatis: MetAP [Narayanan 2008]; methionine aminopeptidase [Narayanan 2008]

Protein in Sus scrofa: studied in [Kendall 1992, Arfin 1995]
Substrates and products in Sus scrofa: Met-Ala-His-Thr-Leu-Pro-Glu-Glu-Leu + H2O -> Met + Ala-His-Thr-Leu-Pro-Glu-Glu-Leu [Kendall 1992]; Met-Ala-Ser-(Gly)5-(Leu)3 + H2O -> Met + Ala-Ser-(Gly)5-(Leu)3 [Kendall 1992]; Met-Pro-His-Thr-Leu-Pro-Glu-Glu + H2O -> Met + Pro-His-Thr-Leu-Pro-Glu-Glu [Kendall 1992]; Met-Val-His-Thr-Leu-Pro-Glu-Glu-Leu + H2O -> Met + Val-His-Thr-Leu-Pro-Glu-Glu-Leu [Kendall 1992]; specificity: the enzyme does not cleave amino-terminal methionine when it precedes residues of lysine [Kendall 1992]; specificity: the enzyme cleaves amino-terminal methionine when it precedes residues of valine [Kendall 1992]; specificity: the enzyme cleaves amino-terminal methionine when it precedes residues of proline [Kendall 1992]; specificity: the enzyme does not cleave amino-terminal methionine when it precedes residues of leucine [Kendall 1992]; specificity: the enzyme cleaves amino-terminal methionine when it precedes residues of serine [Kendall 1992]; specificity: the enzyme cleaves amino-terminal methionine when it precedes residues of glycine [Kendall 1992]; specificity: the enzyme cleaves amino-terminal methionine when it precedes residues of alanine [Kendall 1992]
Metals and ions in Sus scrofa: Co2+ (stimulates) [Kendall 1992]
Inhibitors (-) in Sus scrofa: 2-mercaptoethanol [Kendall 1992]; EDTA [Kendall 1992]
KM in Sus scrofa: 0.222 mM for Met-Val-His-Thr-Leu-Pro-Glu-Glu-Leu [Kendall 1992]; 0.28 mM for Met-Pro-His-Thr-Leu-Pro-Glu-Glu [Kendall 1992]; 0.625 mM for Met-Ala-His-Thr-Leu-Pro-Glu-Glu-Leu [Kendall 1992]
Source tissue in Sus scrofa: liver [Kendall 1992]
Subunits in Sus scrofa: monomer (1 * 70000, SDS-PAGE) [Kendall 1992]
Molecular weight in Sus scrofa: 66000 Da (gel filtration) [Kendall 1992]; 70000 Da (1 * 70000, SDS-PAGE) [Kendall 1992]
pH optimum in Sus scrofa: 6 (octapeptide substrate related to the amino-terminal portion of the beta-chain of human hemoglobin with either valine or alanine in the penultimate position) [Kendall 1992]; 6-8 (reaction with Met-Ala-Ser-(Gly)5-(Leu)3) [Kendall 1992]

References:
[Kendall 1992] Kendall, R.L.; Bradshaw, R.A. Isolation and characterization of the methionine aminopeptidase from porcine liver responsible for the co-translational processing of proteins (1992), J. Biol. Chem., 267, 20667-20673.
[Termignoni 1986] Termignoni, C.; Freitas, J.O.; Guimaraes, J.A. Removal of N-terminal methionine from haemoglobin nascent peptides by a membrane-bound rat liver methionine aminopeptidase (1986), Biochem. J., 234, 469-473.
[Arfin 1995] Arfin, S.M.; Kendall, R.L.; Hall, L.; Weaver, L.H.; Stewart, A.E.; Matthews, B.W.; Bradshaw, R.A. Eukaryotic methionyl aminopeptidases: two classes of cobalt-dependent enzymes (1995), Proc. Natl. Acad. Sci. USA, 92, 7714-7718.
[Freitas 1985] Freitas, J.O.; Termignoni, C.; Guimaraes, J.A. Microsomal methionine aminopeptidase: properties of the detergent-solubilized enzyme (1985), Int. J. Biochem., 17, 1285-1291.
[Freitas 1981] Freitas, J.O.; Termignoni, C.; Borges, D.R.; Sampaio, C.A.M.; Prado, J.L.; Guimaraes, J.A. Methionine aminopeptidase associated with liver mitochondria and microsomes (1981), Int. J. Biochem., 13, 991-997.
[Tahirov 1998a] Tahirov, T.H.; Oki, H.; Tsukihara, T.; Ogasahara, K.; Yutani, K.; Ogata, K.; Izu, Y.; Tsunasawa, S.; Kato, I. Crystal structure of methionine aminopeptidase from hyperthermophile, Pyrococcus furiosus (1998), J. Mol. Biol., 284, 101-124.
[Oefner 2003] Oefner, C.; Douangamath, A.; D'Arcy, A.; Hafeli, S.; Mareque, D.; MacSweeney, A.; Padilla, J.; Pierau, S.; Schulz, H.; Thormann, M.; Wadman, S.; Dale, G.E. The 1.15.ANG. crystal structure of the Staphylococcus aureus methionyl-aminopeptidase and complexes with triazole based inhibitors (2003), J. Mol. Biol., 332, 13-21.
[Chung 2002] Chung, J.M.; Chung, I.Y.; Lee, Y.S. The purification and characterization of a Bacillus stearothermophilus methionine aminopeptidase (MetAP) (2002), J. Biochem. Mol. Biol., 35, 228-235.
[Copik 2005a] Copik, A.J.; Nocek, B.P.; Swierczek, S.I.; Ruebush, S.; Jang, S.B.; Meng, L.; D'Souza V.M.; Peters, J.W.; Bennett, B.; Holz, R.C. EPR and X-ray crystallographic characterization of the product-bound form of the MnII-loaded methionyl aminopeptidase from Pyrococcus furiosus (2005), Biochemistry, 44, 121-129.
[Zhang 2005] Zhang, H.; Huang, H.; Cali, A.; Takvorian, P.M.; Feng, X.; Zhou, G.; Weiss, L.M. Investigations into microsporidian methionine aminopeptidase type 2: a therapeutic target for microsporidiosis (2005), Folia Parasitol., 52, 182-192.
[Copik 2005b] Copik, A.J.; Waterson, S.; Swierczek, S.I.; Bennett, B.; Holz, R.C. Both nucleophile and substrate bind to the catalytic Fe(II)-center in the type-II methionyl aminopeptidase from Pyrococcus furiosus (2005), Inorg. Chem., 44, 1160-1162.
[Kass 2007] Kass, D.; Bridges, R.S.; Borczuk, A.; Greenberg, S. Methionine aminopeptidase-2 as a selective target of myofibroblasts in pulmonary fibrosis (2007), Am. J. Respir. Cell Mol. Biol., 37, 193-201.
[Mitra 2006] Mitra, S.; Dygas-Holz, A.M.; Jiracek, J.; Zertova, M.; Zakova, L.; Holz, R.C. A new colorimetric assay for methionyl aminopeptidases: examination of the binding of a new class of pseudopeptide analog inhibitors (2006), Anal. Biochem., 357, 43-49.
[Upadhya 2006] Upadhya, R.; Zhang, H.S.; Weiss, L.M. System for expression of microsporidian methionine amino peptidase type 2 (MetAP2) in the yeast Saccharomyces cerevisiae (2006), Antimicrob. Agents Chemother., 50, 3389-3395.
[Hannig 2007a] Hannig, G.; Bernier, S.G.; Hoyt, J.G.; Doyle, B.; Clark, E.; Karp, R.M.; Lorusso, J.; Westlin, W.F. Suppression of inflammation and structural damage in experimental arthritis through molecular targeted therapy with PPI-2458 (2007), Arthritis Rheum., 56, 850-860.
[Lazarus 2008] Lazarus, D.D.; Doyle, E.G.; Bernier, S.G.; Rogers, A.B.; Labenski, M.T.; Wakefield, J.D.; Karp, R.M.; Clark, E.J.; Lorusso, J.; Hoyt, J.G.; Thompson, C.D.; Hannig, G.; Westlin, W.F. An inhibitor of methionine aminopeptidase type-2, PPI-2458, ameliorates the pathophysiological disease processes of rheumatoid arthritis (2008), Inflamm. Res., 57, 18-27.
[Narayanan 2008] Narayanan, S.S.; Ramanujan, A.; Krishna, S.; Nampoothiri, K.M. Purification and biochemical characterization of methionine aminopeptidase (MetAP) from Mycobacterium smegmatis mc2155 (2008), Appl. Biochem. Biotechnol., 151, 512-521.
[Mitra 2009b] Mitra, S.; Sheppard, G.; Wang, J.; Bennett, B.; Holz, R.C. Analyzing the binding of Co(II)-specific inhibitors to the methionyl aminopeptidases from Escherichia coli and Pyrococcus furiosus (2009), J. Biol. Inorg. Chem., 14, 573-585.
[Atanassova 2003] Atanassova, A.; Sugita, M.; Sugiura, M.; Pajpanova, T.; Ivanov, I. Molecular cloning, expression and characterization of three distinctive genes encoding methionine aminopeptidases in cyanobacterium Synechocystis sp. strain PCC6803 (2003), Arch. Microbiol., 180, 185-193.
[Alvarado 2009] Alvarado, J.J.; Nemkal, A.; Sauder, J.M.; Russell, M.; Akiyoshi, D.E.; Shi, W.; Almo, S.C.; Weiss, L.M. Structure of a microsporidian methionine aminopeptidase type 2 complexed with fumagillin and TNP-470 (2009), Mol. Biochem. Parasitol., 168, 158-167.
[Altmeyer 2010] Altmeyer, M.A.; Marschner, A.; Schiffmann, R.; Klein, C.D. Subtype-selectivity of metal-dependent methionine aminopeptidase inhibitors (2010), Bioorg. Med. Chem. Lett., 20, 4038-4044.
[Tahirov 1998b] Tahirov, T.H.; Oki, H.; Tsukihara, T.; Ogasahara, K.; Yutani, K.; Libeu, C.P.; Izu, Y.; Tsunasawa, S.; Kato, I. High-resolution crystals of methionine aminopeptidase from Pyrococcus furiosus obtained by water-mediated transformation (1998), J. Struct. Biol., 121, 68-72.
[Arif 2015] Arif, A.; Gardner, Q.; Rashid, N.; Akhtar, M. Production of human interferon alpha-2b in Escherichia coli and removal of N-terminal methionine utilizing archaeal methionine aminopeptidase (2015), Biologia (Poland), 70, 982-987 .
[Rose 2015] Rose, J.A.; Lahiri, S.D.; McKinney, D.C.; Albert, R.; Morningstar, M.L.; Shapiro, A.B.; Fisher, S.L.; Fleming, P.R. Novel broad-spectrum inhibitors of bacterial methionine aminopeptidase (2015), Bioorg. Med. Chem. Lett., 25, 3301-3306 .
[Bhat 2018] Bhat, S.Y.; Dey, A.; Qureshi, I.A. Structural and functional highlights of methionine aminopeptidase 2 from Leishmania donovani (2018), Int. J. Biol. Macromol., 115, 940-954 .
[Kumar 2017] Kumar, R.; Tiwari, K.; Dubey, V.K. Methionine aminopeptidase 2 is a key regulator of apoptotic like cell death in Leishmania donovani (2017), Sci. Rep., 7, 95 .